Pathway figure: Biodegradation of Biodegradable Polymers in Mesophilic Aerobic Environments
Paper: Biodegradation of Biodegradable Polymers in Mesophilic Aerobic Environments. Anibal Bher, et al. Int J Mol Sci. 2022 Oct;23(20):12165. PMC9603655, F18

Caption: Biodegradation pathway for poly(lactic acid) (PLA) in aerobic conditions. PLA is enzymatically hydrolyzed by extracellular enzymes, namely esterases and proteases to lactic acid. Lactic acid monomers are converted to pyruvic acid. Lactate dehydrogenase catalyzes the conversion of pyruvic acid to acetyl-CoA, which is later metabolized through the tricarboxylic acid (TCA) cycle to produce energy and release CO2 and water.
